# DNA primase (dnaG, b3066, UniProt P0ABS5)

Organism: Escherichia coli K-12 MG1655
EC: 2.7.7.101
General function: DNA replication, synthesis of RNA primer
Specific function: RNA polymerase that catalyzes the synthesis of short RNA molecules used as primers for DNA polymerase during DNA replication.

## Gene Ontology
Function: cytoplasm; DNA binding; DNA primase activity; DNA replication, synthesis of RNA primer; magnesium ion binding; primosome complex; zinc ion binding